Category: Cytoplasmic vesicle lumen
Organism: Homo sapiens
Source: UniProt location, location

Members (3):
1. ADA, FASLG, LCN2